Relations of Homo sapiens CDRT15P3 in Comparative Toxicogenomics Database, through Pathway Commons

CDRT15P3 is affected by Resveratrol [PMID 23557933]; benzo[a]pyrene [PMID 27901495]; diazinon [PMID 22964155]; valproic acid [PMID 29154799].